The Synthetic Tetrapeptide Amphiphile (TPA) Family (TC 1.D.81)

Transporter Classification Database family. Class 1: Channels/Pores; subclass 1.D: Non-Ribosomally Synthesized Channels.

The Synthetic Tetrapeptide Amphiphile (TPA) Family

Basak et al. 2017 reported a minimalistic tetrapeptide amphiphile (MPA1), derived from alanine and aminopicolinic acid that forms cation selective pores in lipid bilayers. A dimeric structure appears to form the ion-transporting pore. The pore shows a preference for Na+ owing to the oligoether chain at the C-terminus. These tetrapeptide scaffolds have a long open lifetime. Such small peptides containing pyridine can potentially be utilized for pH modulated ion transport. The basic scaffold is shown below.

Pore forming tetrapeptide scaffold.

Pore forming tetrapeptide scaffold.